NUP210
Organism: Homo sapiens
Identifier: Q8TEM1
Protein name: Nuclear pore membrane glycoprotein 210

Regulation collected from pathway and interaction resources:
CDK1 (Cyclin-dependent kinase 1) activates NUP210 [HPRD, HPRD-phos, PhosphoPoint, PhosphoSite, SIGNOR, iPTMnet, phosphoELM; PMID 18669648, 20068231, 8672508]
Signalling regulators without a cited paper, each activates NUP210: RCC1 [Wang]
Phosphorylation at Ser1881 by CDK1 [HPRD, KEA, PhosphoSite, SIGNOR, phosphoELM; PMID 18669648, 20068231, 8672508]
Binding partners, no direction known: EXOSC5 [HPRD, SPIKE; PMID 15231747, 17145710]; NUP155 [HINT, Wang; PMID 35679397]; TRIP6 [HPRD, SPIKE; PMID 11782456, 16713569]

Intercellular roles and location: cell surface, intracellular, plasma membrane transmembrane, transmembrane, transmembrane predicted